Caption: Organization of cerebral structures involved in the control of eye movements, specifically of ocular saccades. The visual stimulus activates the retino-cortical visual pathway (LGN: lateral geniculate nucleus; visual cortex), which activates associative cortex (PPC: posterior parietal cortex), as well as cortical (SEF: supplementary eye field; FEF: frontal eye field) and subcortical areas (CN: caudate nucleus; SNpr: substantia nigra pars reticulata) involved in eye movement control by acting onto thalamus and the motor part (intermediate layer) of superior colliculus (SCi). The visual stimulus activates in parallel the retino-tectal visual pathway through the sensory part (superficial layer) of superior colliculus (SCs), which directly activates SCi. In fine, eye movements are triggered by premotor (Premot.), which are under the inhibitory control of omnipause neurons (OPN). Premotor neurons activate motor neurons of oculomotor (III), trochlear (IV) and abducens (VI) nerves. Eye movements also interact with head movement (not developed). Other notations: DLPFC: dorsolateral prefrontal cortex; OKR: optokinetic response; VN: vestibular neuron; VOR: vestibulo-ocular reflex. Adapted from Hikosaka et al. (, p. 956, Figure 3).
Paper: Educating the blind brain: a panorama of neural bases of vision and of training programs in organic neurovisual deficits. Olivier A. Coubard, et al. Front Integr Neurosci. 2014;8:89. PMC4256986, F3
Pathway figure: Organization of cerebral structures involved in the control of eye movements, specifically of ocular saccades
